Organism: Homo sapiens

Ligands in cell-cell communication lists:
- CNTN2 (Contactin-2): listed by Baccin 2019 (via LIANA), CellTalkDB, ConnectomeDB2025, EMBRACE (via LIANA), LRdb, NicheNet v1, NicheNet v2, OmniPath ligrecextra, Ramilowski 2015, connectomeDB2020, iTALK; secreted ligand; literature supported; PMID 12975355, 27621318, 28533267
- CNTN1 (Contactin-1): listed by NicheNet v1; predicted

Receptor: CNTNAP2
Protein name: Contactin-associated protein-like 2